L-arabinose degradation via L-ribulose in Staphylococcus aureus (strain NCTC 8325 / PS 47)

Class: Carbohydrate degradation

Sub-pathway: D-xylulose 5-phosphate from L-arabinose (bacterial route)
Step 2 of 3: Ribulokinase, gene araB (SAOUHSC_00534), UniProt Q2G0M6, EC 2.7.1.16
  D-ribulose + ATP = D-ribulose 5-phosphate + ADP + H(+) [RHEA:17601]
  L-ribulose + ATP = L-ribulose 5-phosphate + ADP + H(+) [RHEA:22072]
  Evidence for the pathway: by sequence model
